Automatic matches of the figure's words to Homo sapiens gene names (unchecked): TNF, TRADD, RIPK1, TRAF2, CYLD, FADD, RIPK3, MLKL

Caption: TNF-α binding to TNFR1 triggers the rapid recruitment of RIPK1 and assembly of Complex I at the receptor, which includes TRADD, TRAF2, cIAPs, and potentially LUBAC (leading to CYLD involvement). Under conditions where caspase-8 activity is inhibited (e.g., by pharmacological or viral caspase-8 inhibitors), Complex I transitions to Complex II, incorporating FADD, RIPK1, RIPK3, and caspase-8. In the absence of active caspase-8, RIPK1 and RIPK3 become phosphorylated (P), enabling formation of the necrosome. Within the necrosome, activated RIPK3 phosphorylates MLKL, leading to MLKL oligomerization (shown as phosphorylated multimers), plasma membrane translocation, and execution of necroptosis. When caspase-8 is active, it cleaves and inactivates RIPK1 and RIPK3, preventing necroptosis
Paper: Programmed cell death in cancer: targeting necroptosis to kill tumor cell. Jiahao Liang, et al. Cell Death Discov. 2026;12(NA). PMC13187416, F1
Pathway figure: The TNFR1-mediated necroptosis signaling pathway
